arsk, arylsulfatase family, member K (Danio rerio)
==================================================

Lipid-related gene in the LIPID MAPS Proteome Database (LMP012094). Gene ID 562412. UniProt Q08CJ7.

Synonyms: zgc:153019
EC Number: 3.1.6.-
Reactome pathways: Glycosphingolipid metabolism; PTM: gamma carboxylation, hypusine formation and arylsulfatase activation; Sphingolipid metabolism; The activation of arylsulfatases
GO function: metal ion binding (IEA); sulfuric ester hydrolase activity (IEA)
GO component: extracellular region (IEA)
Domains: Alkaline phosphatase-like, alpha/beta/alpha; Alkaline-phosphatase-like, core domain; Sulfatase